Reaction: 1,2-Diacyl-sn-glycerol(14:0/20:5(5Z,8Z,11Z,14Z,17Z)) (MNXM1091508) + Phosphatidylcholine(18:0/20:4(5Z,8Z,11Z,14Z)) (MNXM1093758) = 1-18:0-2-lysophosphatidylcholine (MNXM1091651) + Triacylglycerol (14:0/20:5(5Z,8Z,11Z,14Z,17Z)/20:4(5Z,8Z,11Z,14Z)) (MNXM1094168)
Not balanced or not checked.
Compounds:
- 1,2-Diacyl-sn-glycerol(14:0/20:5(5Z,8Z,11Z,14Z,17Z)) (MNXM1091508; biggM:12dgr140205n3)
- Phosphatidylcholine(18:0/20:4(5Z,8Z,11Z,14Z)) (MNXM1093758; biggM:pc180204n6)
- 1-18:0-2-lysophosphatidylcholine (MNXM1091651; biggM:1agpc180)
- Triacylglycerol (14:0/20:5(5Z,8Z,11Z,14Z,17Z)/20:4(5Z,8Z,11Z,14Z)) (MNXM1094168; biggM:tag140205n3204n6)

The same reaction in each source database:
- BiGG: 1-18:0-2-lysophosphatidylcholine + Triacylglycerol (14:0/20:5(5Z,8Z,11Z,14Z,17Z)/20:4(5Z,8Z,11Z,14Z)) = 1,2-Diacyl-sn-glycerol(14:0/20:5(5Z,8Z,11Z,14Z,17Z)) + Phosphatidylcholine(18:0/20:4(5Z,8Z,11Z,14Z))

Names: Phospholipid: diacylglycerol acyltransferase (14:0/20:5(5Z,8Z,11Z,14Z,17Z)/20:4(5Z,8Z,11Z,14Z))

Source identifiers: BiGG PLDAGAT_MYRS_EPA_ARA_PC_4_c
MetaNetX MNXR161599
